Compound: 4,4'-(Diphenylethenylidene)bis[N,N-dimethylbenzenamine]
KEGG compound C15021

Properties
Formula: C30H30N2
Exact mass: 418.2409
Mol weight: 418.5726

Cross-references
PubChem: 17396018
ChEBI: 79544
NIKKAJI: J2.009.101K
